hsa-miR-6819-3p
Mus musculus, miRTarBase

Content: experimentally tested microRNA to target interactions; genes are those of the organism named

Weak evidence from HITS-CLIP聽, PMID 24038734 (1):
Fam120c
